PMM1 (phosphomannomutase 1)
Signalling relations curated in SPIKE. Organism: Homo sapiens.

- Interacts with: RAB6A (IP) [PMID 16189514]